EC 2.4.1.118: cytokinin 7-beta-glucosyltransferase (BRENDA)
Reaction: UDP-glucose + an N6-alkylaminopurine = UDP + an N6-alkylaminopurine-7-beta-D-glucoside
Class: Transferases > Glycosyltransferases > Hexosyltransferases
Synonyms: cytokinin 7-glucosyltransferase, glucosyltransferase, uridine diphosphoglucose-zeatin 7-
KEGG pathways: Biosynthesis of secondary metabolites; Zeatin biosynthesis

Parker, C.W.; Entsch, B.; Letham, D.S. Inhibitors of two enzymes which metabolize cytokinins (1986), Phytochemistry, 25, 303-310.
Organisms: Raphanus sativus
Inhibitors (-): 2-chloro-6-(5-hydroxypentylamino)-7-methylpurine; 2-chloro-6-(5-hydroxypentylamino)-9-methylpurine; 3-methyl-7-pentylaminopyrazolo[4,3-d]pyrimidine (competitive); 4-Cyclopentylamino-2-methylthiopyrrolo[2,3-d]pyrimidine; 4-Furfurylaminopyrazolo[3,4-d]pyrimidine; 6-(5-Hydroxypentylamino)-9-methylpurine; 6-benzylamino-2-(2-hydroxyethylamino)-7-methylpurine; 6-benzylamino-2-(2-hydroxyethylamino)-9-methylpurine; 6-benzylamino-9-(3-hydroxypropyl)purine; N-(3-Chlorophenyl)-N'-phenylurea; N-benzyl-N'-phenylurea; theophylline
Ki: 0.0033 mM for 6-benzylamino-2-(2-hydroxyethylamino)-9-methylpurine; 0.022 mM for 3-methyl-7-pentylaminopyrazolo[4,3-d]pyrimidine; 0.027 mM for 4-Cyclopentylamino-2-methylthiopyrrolo[2,3-d]pyrimidine; 0.048 mM for 2-chloro-6-(5-hydroxypentylamino)-9-methylpurine; 0.061 mM for 6-benzylamino-2-(2-hydroxyethylamino)-7-methylpurine; 0.075 mM for N-(3-Chlorophenyl)-N'-phenylurea; 0.1 mM for N-benzyl-N'-phenylurea; 0.2 mM for 6-benzylamino-9-(3-hydroxypropyl)purine; 0.22 mM for 2-chloro-6-(5-hydroxypentylamino)-7-methylpurine; 0.23 mM for 6-(5-Hydroxypentylamino)-9-methylpurine; 0.28 mM for 4-Furfurylaminopyrazolo[3,4-d]pyrimidine; 0.38 mM for theophylline
Source tissue: cotyledon

Entsch, B.; Letham, D.S. Enzymic glucosylation of the cytokinin 6-benzylaminopurine (1979), Plant Sci. Lett., 14, 205-212.
Organisms: Raphanus sativus
Substrates and products: UDP-alpha-D-glucose + trans-zeatin -> UDP + trans-zeatin 7-beta-D-glucoside; UDPglucose + N6-alkylaminopurine -> UDP + N6-alkylaminopurine-7-beta-D-glucoside
Localisation: soluble
Source tissue: cotyledon (expanded)
Purification: partial

Entsch, B.; Parker, C.W.; Letham, D.S.; Summons, R.E. Preparation and characterization, using high-performance liquid chromatography, of an enzyme forming glucosides of cytokinins (1979), Biochim. Biophys. Acta, 570, 124-139.
Organisms: Raphanus sativus
Natural substrates and products: UDPglucose + N6-alkylaminopurine -> UDP + N6-alkylaminopurine-7-beta-D-glucoside (involved in regulation of cytokinin activity)
Substrates and products: TDP-glucose + zeatin -> TDP + zeatin 7-beta-D-glucoside (as effective as UDPglucose); UDP-alpha-D-glucose + trans-zeatin -> UDP + trans-zeatin 7-beta-D-glucoside (i.e. N6-(4-hydroxy-3-methylbut-trans-2-enylamino)purine; product: + zeatin 9-glucoside); UDPglucose + 6-benzylaminopurine -> UDP + 6-benzylaminopurine-7-beta-D-glucoside (activity is 15% higher for 6-benzylaminopurine than for zeatin); UDPglucose + dihydroxyzeatin -> UDP + dihydroxyzeatin 7-beta-D-glucoside; UDPglucose + N6-alkylaminopurine -> UDP + N6-alkylaminopurine-7-beta-D-glucoside
KM: 0.15 mM for zeatin; 0.19 mM for UDPglucose
Specific activity: 0.00046 µmol/min/mg
Source tissue: cotyledon
Molecular weight: 46500 Da (gel filtration)
pH optimum: 7.3-7.4
Purification: partial

Hou, B.; Lim, E.K.; Higgins, G.S.; Bowles, D.J. N-Glucosylation of cytokinins by glycosyltransferases of Arabidopsis thaliana (2004), J. Biol. Chem., 279, 47822-47832.
Organisms: Arabidopsis thaliana
Protein: UGT76C1 (Q9FI99), UGT76C2 (Q9FIA0) (UGT76C1 (Q9FI99): isoform UGT76C1; UGT76C2 (Q9FIA0): isoform UGT76C2)
Substrates and products: dihydrozeatin + TDP-glucose -> dihydrozeatin 7-beta-D-glucoside + TDP; kinetin + TDP-glucose -> kinetin 7-beta-D-glucoside + TDP; no substrate: adenine, guanine, trans-zeatin riboside, 3-isobutyl-1-methylxanthine, 3-methyl-7-pentylamino-pyrazolo(4,3-D)-pyrimidine, o-topolin, m-topolin, thidiazuron; N6-benzyladenine + TDP-glucose -> N6-benzyladenine 7-beta-D-glucoside + TDP; N6-isopentenyladenine + TDP-glucose -> N6-isopentenyladenine 7-beta-D-glucoside + TDP; trans-zeatin + TDP-glucose -> trans-zeatin 7-beta-D-glucoside + TDP
Inhibitors (-): 1-methyl-3-(2-methylpropyl)-3,7-dihydro-1H-purine-2,6-dione; 3-isobutyl-1-methylxanthine; Olomoucine
Ki: 0.0016 mM for Olomoucine (pH 8.0, 30°C); 0.0025 mM for Olomoucine (pH 8.0, 30°C)
KM: 0.04 mM for N6-benzyladenine (pH 8.0, 30°C); 0.07 mM for kinetin (pH 8.0, 30°C); 0.07 mM for N6-isopentenyladenine (pH 8.0, 30°C); 0.09 mM for N6-benzyladenine (pH 8.0, 30°C); 0.13 mM for N6-isopentenyladenine (pH 8.0, 30°C); 0.16 mM for dihydrozeatin (pH 8.0, 30°C); 0.21 mM for kinetin (pH 8.0, 30°C); 0.22 mM for trans-zeatin (pH 8.0, 30°C); 0.22 mM for dihydrozeatin (pH 8.0, 30°C); 0.24 mM for trans-zeatin (pH 8.0, 30°C)